Organism: Homo sapiens
Location: Cytoplasm; Mitochondrion; cytosol
General function: Involved in iron ion binding
Specific function: Iron-sulfur cluster scaffold protein which can assemble [4Fe-2S] clusters and deliver them to target proteins
Domains: Nfu_N (PF08712), NifU (PF01106)

Associated metabolites:
Fe2+

Gene Ontology:
Function: iron ion binding; iron-sulfur cluster binding; metal cluster binding; transition metal ion binding; ion binding; binding; metal ion binding; cation binding
Process: metallo-sulfur cluster assembly; cofactor biosynthetic process; iron-sulfur cluster assembly; cellular biosynthetic process; biosynthetic process; metabolic process

References:
PMID 14702039, PMID 15815621, PMID 15489334, PMID 10810093, PMID 12915448, PMID 12886008, PMID 11342215

Protein: NFU1 iron-sulfur cluster scaffold homolog, mitochondrial (gene NFU1, UniProt Q9UMS0, HMDBP08679, locus 2p15-p13); also called HIRA-interacting protein 5